MNXR158215: Metabolism (Formation/Degradation) of HisMetGln

Reaction: L-histidine + L-glutamine + L-methionine = Histidyl-Methionyl-Glutamine + 2 H2O
Mass and charge balanced.
Compounds:
- L-histidine (MNXM1107769; chebi:57595), C6H9N3O2, charge 0, SMILES [NH3+][C@@H](CC1=CNC=N1)C(=O)[O-]
- L-glutamine (MNXM37; chebi:58359), C5H10N2O3, charge 0, SMILES NC(=O)CC[C@H]([NH3+])C(=O)[O-]
- L-methionine (MNXM738804; chebi:57844), C5H11NO2S, charge 0, SMILES CSCC[C@H]([NH3+])C(=O)[O-]
- Histidyl-Methionyl-Glutamine (MNXM744748; biggM:hismetgln), C16H26N6O5S, charge 0, SMILES CSCC[C@H](NC(=O)[C@H](N)CC1=CNC=N1)C(=O)N[C@H](CCC(N)=O)C(=O)O
- H2O (WATER; mnx:WATER), H2O, charge 0, SMILES [H]O[H]

The same reaction in each source database:
- BiGG HISMETGLNr (Metabolism (Formation/Degradation) of HisMetGln): L-Glutamine + L-Histidine + L-Methionine = 2 H2O H2O + Histidyl-Methionyl-Glutamine
- VMH HISMETGLNr: 2 Water + Histidyl-Methionyl-Glutamine => L-glutamine + L-methionine + L-histidine
